# EZH2 (enhancer of zeste 2 polycomb repressive complex 2 subunit) (part 2 of 2)

Organism: Homo sapiens
Source: CollecTRI2
Regulator class: transcription cofactor
Content: signed links from curated resources and from text mining of abstracts (ExTRI2); counts in brackets are statements of an increase or a decrease

Repressed targets, continued:
- IL13: ExTRI2, CytReg (0 up, 3 down); PMID 16009709, 36775374, 33941868
- IL15 (interleukin 15): ExTRI2 (1 up, 1 down); PMID 29525407, 29028630
- IL17A: ExTRI2, CytReg (3 up, 2 down); PMID 21674483, 31273598, 34325277, 33941868, 36775374
- IL1R2: ExTRI2; PMID 36524678
- IL23A: ExTRI2; PMID 35996686
- IL24: ExTRI2, CytReg (2 up, 5 down); PMID 28109288, 33052062, 35149587, 30226269
- IL6R (interleukin 6 receptor): ExTRI2; PMID 29576612
- IL9: ExTRI2, CytReg (0 up, 2 down); PMID 24108699
- ILF3 (interleukin enhancer binding factor 3): ExTRI2; PMID 30588088
- INS: ExTRI2 (1 up, 2 down); PMID 29529600, 37309004, 35864094
- IRF1: ExTRI2 (0 up, 2 down); PMID 31727135, 28581456
- IRF8: ExTRI2 (0 up, 5 down); PMID 27183582, 37272906, 31487061, 34571873
- ISL1: ExTRI2; PMID 22158708
- ISYNA1: ExTRI2; PMID 29132376
- ITCH: ExTRI2; PMID 30654703, 28439030
- ITGA2: ExTRI2; PMID 25549357, 23116973
- ITGB1: ExTRI2 (2 up, 1 down); PMID 35538070, 33763420
- JAK1: ExTRI2; PMID 37662337
- JAK2 (Janus kinase 2): ExTRI2 (0 up, 2 down); PMID 34168409, 32067230
- JUN: ExTRI2 (1 up, 1 down); PMID 31273598, 32461334
- JUNB: ExTRI2; PMID 33821477, 19279403
- KCNA5: ExTRI2; PMID 25435365
- KCNB2: ExTRI2; PMID 37645613
- KCNK3: ExTRI2; PMID 37029114
- KCNK4: ExTRI2 (0 up, 2 down); PMID 36995496
- KCNQ1: ExTRI2; PMID 24395636
- KDM5B: ExTRI2; PMID 35217626
- KEAP1: ExTRI2; PMID 34890768, 37432566
- KIF4A (kinesin family member 4A): ExTRI2 (0 up, 3 down); PMID 35182680
- KIT: ExTRI2; PMID 28982932
- KITLG: ExTRI2; PMID 24116170
- KLF14: ExTRI2 (0 up, 2 down); PMID 34031939
- KLF2: ExTRI2 (4 up, 37 down); PMID 23723375, 31396323, 38097887, 32016968, 31389610, 34462420, 27501756, 32348690 and 23 more
- KLF4: ExTRI2 (1 up, 4 down); PMID 31576172, 29221147, 34422795, 26268246
- KLF5: ExTRI2 (1 up, 1 down); PMID 25359725
- KLF6: ExTRI2 (0 up, 3 down); PMID 33431838
- KLK3: ExTRI2; PMID 31085587
- KLRK1 (killer cell lectin like receptor K1): ExTRI2; PMID 29581297
- KRT18: ExTRI2; PMID 22800347
- KRT20: ExTRI2 (0 up, 2 down); PMID 28445158
- LATS1 (large tumor suppressor kinase 1): ExTRI2 (0 up, 4 down); PMID 29859193, 34401209, 36808829
- LATS2: ExTRI2 (2 up, 14 down); PMID 30282996, 35902569, 32157157, 31097223, 30021349, 27195672, 32634265, 26908628 and 9 more
- LGALS9: ExTRI2 (2 up, 1 down); PMID 31661141, 29316949
- LIN28A: ExTRI2 (1 up, 1 down); PMID 26773568, 27015363
- LIN28B: ExTRI2 (0 up, 2 down); PMID 26028027, 27401344, 32094206
- LINC-PINT: ExTRI2; PMID 35694846
- LINC00261 (long independently transcribed non-coding RNA 261): ExTRI2 (0 up, 2 down); PMID 33122827, 33520374
- LINC00460: ExTRI2 (0 up, 2 down); PMID 32059342, 38204915
- LMX1A: ExTRI2 (0 up, 2 down); PMID 24018208
- LOX: ExTRI2; PMID 29972783
- LRRC4 (leucine rich repeat containing 4): ExTRI2; PMID 29312296
- MAD2L2: ExTRI2 (0 up, 3 down); PMID 32004442
- MAFB: ExTRI2 (0 up, 3 down); PMID 37272906, 31487061
- MAGEA11: ExTRI2; PMID 29423052
- MAP1LC3A: ExTRI2; PMID 34952334, 36752339, 27706111
- MAPK1: ExTRI2 (2 up, 1 down); PMID 34668273, 28539837
- MAPK14: ExTRI2 (1 up, 1 down); PMID 30378143, 34422795
- MAPK8: ExTRI2; PMID 27421653, 31273598
- MAPRE3: ExTRI2 (0 up, 2 down); PMID 38199479
- MCL1: ExTRI2; PMID 29290968
- MED18: ExTRI2; PMID 31534128
- MEF2C: ExTRI2 (0 up, 2 down); PMID 33016573, 24365598
- MEG3: ExTRI2 (0 up, 4 down); PMID 31071531, 35257481, 33299646, 32271438, 30295189
- MEIS1: ExTRI2 (0 up, 3 down); PMID 26314854, 35351858, 18410541
- MEIS2: ExTRI2; PMID 28952134
- MET: ExTRI2; PMID 28847847
- MFGE8: ExTRI2 (1 up, 1 down); PMID 36138295
- MIR101-1: ExTRI2; PMID 26718325
- MIR1224: ExTRI2; PMID 33614242
- MIR124-3: ExTRI2; PMID 36038549
- MIR125A: ExTRI2; PMID 31571904
- MIR125B1: ExTRI2; PMID 27386402
- MIR1275: ExTRI2; PMID 36867344
- MIR128-1: ExTRI2; PMID 30206206
- MIR1295A: ExTRI2 (0 up, 7 down); PMID 34063443, 34668273, 27831649, 27001970
- MIR132: ExTRI2 (0 up, 3 down); PMID 27812929
- MIR133B: ExTRI2 (0 up, 2 down); PMID 31921641
- MIR139: ExTRI2 (2 up, 3 down); PMID 33292225, 33901015, 34666777
- MIR142: ExTRI2; PMID 32222493, 31431691
- MIR145 (microRNA 145): ExTRI2 (1 up, 1 down); PMID 30698830, 31938095
- MIR148A: ExTRI2 (0 up, 3 down); PMID 35892859
- MIR153-1: ExTRI2; PMID 31576172
- MIR181A1: ExTRI2; PMID 32271438
- MIR193A: ExTRI2 (1 up, 3 down); PMID 29141691, 33502891, 30582655
- MIR200A (microRNA 200a): ExTRI2 (1 up, 2 down); PMID 35090376, 28928895
- MIR200B: ExTRI2 (0 up, 3 down); PMID 29050269, 25890085, 27272214, 28615992
- MIR200C: ExTRI2 (0 up, 4 down); PMID 36316365, 33168810, 25017995, 29286144
- MIR203A: ExTRI2; PMID 28602614
- MIR211: ExTRI2; PMID 28445937
- MIR212: ExTRI2 (0 up, 3 down); PMID 27812929
- MIR218-1: ExTRI2; PMID 25526925
- MIR218-2: ExTRI2 (0 up, 2 down); PMID 28918035, 26024833
- MIR219A1: ExTRI2; PMID 35642561
- MIR223: ExTRI2 (0 up, 2 down); PMID 35083555
- MIR23A: ExTRI2; PMID 25648270
- MIR26A1: ExTRI2 (0 up, 2 down); PMID 26781064, 23538750, 30031020, 32092673, 26746204, 34381816
- MIR29A: ExTRI2 (0 up, 4 down); PMID 36309571, 37114557
- MIR30A: ExTRI2; PMID 25890085
- MIR30D: ExTRI2 (0 up, 3 down); PMID 35752105, 32754259, 24132643, 33388376
- MIR31: ExTRI2 (0 up, 16 down); PMID 26871294, 25644061, 25341040, 22948084, 28147317, 28963737
- MIR320A: ExTRI2; PMID 34608273
- MIR326: ExTRI2; PMID 32920979
- MIR328: ExTRI2 (0 up, 2 down); PMID 27385092
- MIR340 (microRNA 340): ExTRI2; PMID 33589600
- MIR34A: ExTRI2 (0 up, 16 down); PMID 27594424, 30551433, 28923203, 32041748, 33502806
- MIR34B: ExTRI2 (0 up, 4 down); PMID 33941868, 36775374
- MIR361: ExTRI2 (0 up, 3 down); PMID 28088786
- MIR381: ExTRI2 (1 up, 5 down); PMID 35184652, 32009798, 34806925
- MIR429: ExTRI2; PMID 34288815
- MIR494: ExTRI2 (0 up, 2 down); PMID 28664185, 23079660
- MIR708: ExTRI2 (0 up, 2 down); PMID 31583122, 31171769
- MIR99A: ExTRI2; PMID 37689710
- MIRLET7C: ExTRI2 (0 up, 2 down); PMID 37689710
- MITF: ExTRI2 (0 up, 2 down); PMID 28119061, 30710146
- MPRIP: ExTRI2; PMID 31273598
- MSH2: ExTRI2 (1 up, 2 down); PMID 27036951
- MSMB: ExTRI2, NTNU Curated (0 up, 9 down); PMID 17237810, 24005834, 23675307
- MST1: ExTRI2, TRRUST (0 up, 6 down); PMID 24499724
- MT2A: ExTRI2 (0 up, 3 down); PMID 30787623, 37548351
- MX1: ExTRI2; PMID 27168161
- MYCN: ExTRI2; PMID 32349972
- MYH6: ExTRI2; PMID 24137001
- MYH7: ExTRI2; PMID 24137001
- MYO6: ExTRI2; PMID 35331717
- MYOD1: ExTRI2 (1 up, 1 down); PMID 22983009, 32822641
- NANOG: ExTRI2 (2 up, 4 down); PMID 30621625, 21490431, 23720055, 24153105, 30599084, 30609396
- NCAM1: ExTRI2; PMID 34526362
- NDRG1: ExTRI2 (0 up, 2 down); PMID 31253870, 29389953
- NDRG2: ExTRI2 (0 up, 2 down); PMID 35581496, 31295529, 31903696
- NEDD4L: ExTRI2 (0 up, 3 down); PMID 30967264
- NEFL: ExTRI2; PMID 29507419
- NEUROD1: ExTRI2 (0 up, 4 down); PMID 32579914, 10260136, 33235914
- NEUROG3: ExTRI2 (0 up, 2 down); PMID 28982932, 37309004, 29530603
- NFATC1: ExTRI2 (2 up, 1 down); PMID 28188746
- NFATC2 (nuclear factor of activated T cells 2): ExTRI2 (1 up, 1 down); PMID 32537408
- NFE2L2: ExTRI2, NTNU Curated (0 up, 7 down); PMID 24928441, 36074295, 32972446, 37432566, 35230663, 37048131
- NFKBIB: ExTRI2; PMID 33040438
- NGFR: ExTRI2 (0 up, 3 down); PMID 19289832, 22068036, 25505154, 29156711
- NKD1: ExTRI2 (0 up, 5 down); PMID 29643989, 21512140, 28292020, 27231134
- NKD2: ExTRI2 (1 up, 1 down); PMID 27496341, 27246976, 33455110
- NKX3-1: ExTRI2; PMID 23675307, 20479932
- NLRP3: ExTRI2; PMID 37156816
- NLRP6: ExTRI2; PMID 31219209
- NODAL: ExTRI2 (0 up, 3 down); PMID 36179694, 35729773
- NOS2: ExTRI2 (0 up, 3 down); PMID 26853880, 29132376, 32277055
- NOS3: ExTRI2 (0 up, 4 down); PMID 25189741, 30354255, 32371945
- NPTN-IT1: ExTRI2 (0 up, 3 down); PMID 29393360, 26243049, 28951520
- NQO2 (N-ribosyldihydronicotinamide:quinone dehydrogenase 2): ExTRI2; PMID 36142607
- NR0B2: ExTRI2; PMID 28599500
- NR1H4: ExTRI2 (0 up, 2 down); PMID 35449124
- NR2E1: ExTRI2; PMID 28952134
- NR2F2: ExTRI2; PMID 29026152
- NR3C1: ExTRI2; PMID 28891793
- NRROS: ExTRI2; PMID 24550525
- NTN1: ExTRI2 (0 up, 2 down); PMID 23307742
- NTRK1 (neurotrophic receptor tyrosine kinase 1): ExTRI2 (0 up, 2 down); PMID 29507419
- NTRK2: ExTRI2; PMID 31308194
- NUMB: ExTRI2 (0 up, 2 down); PMID 35357654, 26523864
- NUP62: ExTRI2; PMID 36752339, 34952334
- OAS2: ExTRI2; PMID 36471952
- OCA2: ExTRI2; PMID 25381824
- OTX2: ExTRI2; PMID 31024250
- P4HB: ExTRI2; PMID 17676662
- PAK3: ExTRI2; PMID 37326884
- PAK6: ExTRI2 (0 up, 2 down); PMID 29912614, 26442588
- PARP1: ExTRI2 (2 up, 3 down); PMID 37594167, 28842672, 29306194
- PAWR: ExTRI2; PMID 30148456
- PAX3: ExTRI2; PMID 30169530
- PAX6: ExTRI2 (0 up, 4 down); PMID 26534922, 22158708, 26621269, 36469862
- PAX7: ExTRI2 (0 up, 3 down); PMID 20887952, 34862756
- PAX8: ExTRI2, TRRUST (0 up, 3 down); PMID 21289264, 33479444
- PBX1: ExTRI2; PMID 34425630, 37889101
- PC: ExTRI2; PMID 30755708
- PCAT18: ExTRI2; PMID 34729108
- PCBP2: ExTRI2; PMID 37985585
- PCDH10: ExTRI2; PMID 36239569
- PCDH7: ExTRI2; PMID 32330872
- PDCD1: ExTRI2 (0 up, 3 down); PMID 8061902, 33899001, 31534051
- PDCD4: ExTRI2 (0 up, 9 down); PMID 28854977, 30013768, 30519392, 31551012, 27277755, 37681498
- PDGFB: ExTRI2 (0 up, 2 down); PMID 32901105
- PDIA3: ExTRI2; PMID 17676662
- PDPN: ExTRI2; PMID 8255448
- PEBP1: ExTRI2, TRRUST (0 up, 7 down); PMID 22505648, 25597352, 34945007, 24395801
- PEG3 (paternally expressed 3): ExTRI2 (0 up, 4 down); PMID 37001595
- PGR: ExTRI2; PMID 35326450
- PHACTR2: ExTRI2 (0 up, 2 down); PMID 32312833
- PHLDA2: ExTRI2 (0 up, 2 down); PMID 26265454
- PHOSPHO1: ExTRI2; PMID 32332097
- PIP5K1C: ExTRI2, TRRUST (0 up, 4 down); PMID 21216957
- PIWIL1: ExTRI2; PMID 28681114
- PJA1: ExTRI2; PMID 23688634
- PKLR: ExTRI2; PMID 34601133
- PLAG1: ExTRI2; PMID 30890554
- POLDIP2: ExTRI2; PMID 36596387
- POU3F3: ExTRI2; PMID 24631494
- POU5F1: ExTRI2 (2 up, 3 down); PMID 29026152, 24153105, 21151833, 26268246, 36867344, 12900441
- PPARA: ExTRI2; PMID 33996254
- PPARG: ExTRI2 (1 up, 3 down); PMID 28970250, 34031939, 19843474, 37591118, 27823969, 31142679
- PPARGC1A (PPARG coactivator 1 alpha): ExTRI2 (0 up, 2 down); PMID 31929186, 26733201
- PPP2R2B: ExTRI2 (0 up, 4 down); PMID 33208750, 21512140
- PRAME: ExTRI2 (1 up, 2 down); PMID 35380993, 17693191, 32000648
- PRDM1: ExTRI2 (2 up, 2 down); PMID 31961063, 28052011, 29703886, 29242551
- PRICKLE1: ExTRI2; PMID 21512140
- PRSS8: ExTRI2 (0 up, 2 down); PMID 32348690
- PSMB10: ExTRI2; PMID 35395831
- PSMB8: ExTRI2; PMID 35395831
- PSMB9: ExTRI2; PMID 35395831
- PTEN: ExTRI2, TRRUST, NTNU Curated (2 up, 39 down); PMID 22956625, 24719098, 37549258, 31695021, 33750924, 36117724, 32242003, 32982303 and 25 more
- PTGDR: ExTRI2 (0 up, 2 down); PMID 32312833, 30226269
- PTGS2: ExTRI2, NTNU Curated (0 up, 3 down); PMID 24652950
- PTH1R: ExTRI2; PMID 27758858
- PTPA (protein phosphatase 2 phosphatase activator): ExTRI2; PMID 33208750
- PTPRB: ExTRI2; PMID 29233846
- RACGAP1: ExTRI2; PMID 25255445
- RAD51: ExTRI2 (0 up, 4 down); PMID 26888970, 16331887
- RAD51B: ExTRI2; PMID 16331887
- RAD51C: ExTRI2; PMID 16331887
- RAD51D: ExTRI2; PMID 16331887
- RAF1: ExTRI2; PMID 21215703
- RAI2: ExTRI2 (0 up, 2 down); PMID 35939884
- RAP1A: ExTRI2 (0 up, 2 down); PMID 22684501
- RAP1GAP: ExTRI2, NTNU Curated (0 up, 9 down); PMID 21532618, 22684501, 22948084
- RARB: ExTRI2; PMID 24492483
- RASSF1: ExTRI2; PMID 16936726
- RB1: ExTRI2 (0 up, 2 down); PMID 36857183, 36175480, 30031020, 32816597
- RBPMS: ExTRI2; PMID 29743723
- RECK: ExTRI2 (0 up, 5 down); PMID 31961005, 30912166, 32522890
- RGS16: ExTRI2; PMID 26735435
- RHOA: ExTRI2; PMID 26735435
- RHOB: ExTRI2 (0 up, 3 down); PMID 28131418, 36329030
- RIPK1: ExTRI2; PMID 31273598
- RND3: ExTRI2 (0 up, 4 down); PMID 30787623, 34767964, 31819475, 29022920, 30195759
- RNF43: ExTRI2; PMID 29021137
- ROBO4: ExTRI2; PMID 32238717
- RORA: ExTRI2; PMID 34666800, 35259482
- RPLP0: ExTRI2, TRRUST (1 up, 1 down); PMID 17676662
- RUNX1: ExTRI2 (4 up, 7 down); PMID 32805486, 28666321, 33262329, 25537508, 31952907
- RUNX2: ExTRI2 (1 up, 9 down); PMID 37602966, 33461200, 37437580, 27216774, 30008697, 31347330, 30256410, 23438432 and 2 more
- RUNX3: ExTRI2, HTRI, TRRUST, NTNU Curated (1 up, 34 down); PMID 18430739, 20631058, 22222375, 28795320, 21499305, 27184221, 36476345, 25280519 and 12 more
- S100A1: ExTRI2; PMID 20979531
- SATB1: ExTRI2, TRRUST (0 up, 6 down); PMID 21232178, 21703114, 33270606
- SATB2: ExTRI2 (0 up, 4 down); PMID 31908011
- SCN5A: ExTRI2 (0 up, 3 down); PMID 33370552
- SEMA3A: ExTRI2; PMID 26043758
- SEMA3F (semaphorin 3F): ExTRI2 (0 up, 2 down); PMID 33109776
- SERPINB1: ExTRI2; PMID 30610107
- SERPINE1: ExTRI2; PMID 34224844, 31266808
- SESN1: ExTRI2; PMID 28659443, 29209652
- SFMBT1: ExTRI2 (0 up, 2 down); PMID 33948156
- SFRP1: ExTRI2, TRRUST (2 up, 10 down); PMID 21515604, 37549258, 28315733, 33178340, 35400167, 34617573, 23792601, 27539752 and 2 more
- SFRP2: ExTRI2; PMID 34617573
- SFRP4: ExTRI2 (0 up, 3 down); PMID 32952624, 34617573
- SFRP5: ExTRI2 (0 up, 3 down); PMID 34617573, 21512140
- SH3BGRL: ExTRI2 (0 up, 2 down); PMID 33631674
- SHH: ExTRI2; PMID 35867784
- SIAH2: ExTRI2 (1 up, 1 down); PMID 36780970
- SIRT1: ExTRI2 (0 up, 2 down); PMID 30496037
- SIRT3: ExTRI2 (2 up, 4 down); PMID 38163576, 36594098
- SIRT6: ExTRI2; PMID 35256601
- SIX1: ExTRI2 (1 up, 8 down); PMID 27677711, 22267199, 22158708, 32380038, 35331717
- SIX2: ExTRI2; PMID 32554463
- SLC16A9: ExTRI2 (0 up, 2 down); PMID 38171333
- SLC26A2: ExTRI2; PMID 30716533
- SLC7A11: ExTRI2 (2 up, 5 down); PMID 34614259, 38169402, 34615538, 37001184
- SLFN11: ExTRI2 (1 up, 2 down); PMID 28196592, 33513156, 33653945, 28196596
- SLIT2: ExTRI2, NTNU Curated (0 up, 3 down); PMID 20622896
- SLTM: ExTRI2; PMID 32920200
- SMAD4: ExTRI2 (0 up, 3 down); PMID 29231261, 36053032, 34107096
- SMAD6: ExTRI2; PMID 22072987
- SMAD7 (SMAD family member 7): ExTRI2 (0 up, 7 down); PMID 34980170, 26701983, 34217280, 31952907
- SMARCA2: ExTRI2 (0 up, 2 down); PMID 29087303
- SMARCA4: ExTRI2; PMID 25629630
- SMC1A: NTNU Curated; PMID 23880518
- SMC1B: ExTRI2 (0 up, 2 down); PMID 23880518
- SMYD3: ExTRI2; PMID 22659877
- SNAI2: ExTRI2, TRRUST, SIGNOR (3 up, 7 down); PMID 23836662, 31636385, 28754964, 25833838, 33174391, 33291558
- SNHG5: ExTRI2; PMID 32774475
- SNURF: ExTRI2; PMID 31053162
- SOCS3: ExTRI2 (0 up, 13 down); PMID 36455343, 37048131, 31860165, 29626115, 31917284, 35230663, 29691302, 34868904 and 3 more
- SORBS2: ExTRI2 (0 up, 2 down); PMID 26476214, 29339121
- SOX10: ExTRI2; PMID 30169530
- SOX11: ExTRI2; PMID 25880212
- SOX17: ExTRI2, IntAct (0 up, 2 down); PMID 27728805, 37866545
- SOX2: ExTRI2 (4 up, 4 down); PMID 30621625, 32483123, 24153105, 28100021, 33328637, 33433737, 20979531, 30397178
- SOX4 (SRY-box transcription factor 4): ExTRI2 (0 up, 3 down); PMID 31557401, 34063443, 26648239
- SOX6: ExTRI2 (0 up, 3 down); PMID 35038705
- SOX9: ExTRI2 (0 up, 5 down); PMID 37064878, 31631036, 33794893, 31409892
- SP7: ExTRI2 (0 up, 2 down); PMID 29899112, 25069920
- SPARC: ExTRI2; PMID 35173526
- SPOCK2: ExTRI2, IntAct (0 up, 2 down); PMID 25417162, 36629984
- SPRED1: ExTRI2 (0 up, 2 down); PMID 36629984
- SPRY1: ExTRI2; PMID 31689615
- SPRY4-IT1: ExTRI2; PMID 24967960
- SSTR1: ExTRI2, TRRUST, SIGNOR (0 up, 5 down); PMID 22144423
- ST6GALNAC6: ExTRI2; PMID 30716533
- ST8SIA1: ExTRI2; PMID 35817829
- STAG3: ExTRI2, NTNU Curated (0 up, 3 down); PMID 23880518
- STMN1: ExTRI2 (1 up, 1 down); PMID 17596871, 17676662
- SULF1: ExTRI2; PMID 36622753
- SUZ12: ExTRI2; PMID 17172412
- TAGLN: ExTRI2 (0 up, 7 down); PMID 25917318, 29515022, 28419207, 37907763
- TCF3: ExTRI2 (0 up, 3 down); PMID 34175897
- TCF7 (transcription factor 7): ExTRI2; PMID 36045674
- TERT: ExTRI2 (1 up, 1 down); PMID 9165317, 27821487, 28833137
- TET1: ExTRI2 (3 up, 3 down); PMID 35668081, 30809307, 29100411, 31004879
- TFPI2 (tissue factor pathway inhibitor 2): ExTRI2 (0 up, 4 down); PMID 37349838, 31186379
- TFRC: ExTRI2; PMID 37225847
- TGFBR1: ExTRI2 (1 up, 2 down); PMID 32794622, 34217280, 37710230
- TGFBR2: ExTRI2 (0 up, 4 down); PMID 29699590, 33296708, 30342849, 35938797
- THBD: ExTRI2; PMID 23723375
- THBS1: ExTRI2; PMID 30287808
- TIMP1: ExTRI2 (0 up, 2 down); PMID 22272343, 33941868, 36775374
- TIMP2: ExTRI2 (0 up, 10 down); PMID 28620234, 9627269, 22272343, 37199893, 31568657, 35523402, 30593723, 34750830 and 1 more
- TIMP3: ExTRI2 (1 up, 11 down); PMID 37037595, 24132606, 22272343, 30341286, 30854739, 31588243, 24481780
- TIMP4: ExTRI2; PMID 35996686
- TJP1: ExTRI2; PMID 35780904, 34168409
- TLR4 (toll like receptor 4): ExTRI2 (1 up, 1 down); PMID 33274576
- TLR9: ExTRI2; PMID 26339055
- TMEM215: ExTRI2; PMID 37750320
- TNFRSF10A: ExTRI2; PMID 36593705
- TNFRSF10B: ExTRI2; PMID 28476883, 32635858
- TNFSF10: ExTRI2 (0 up, 3 down); PMID 3624152, 20838376, 23228130, 32000648
- TNFSF11: ExTRI2; PMID 27934660
- TP53: ExTRI2, TRRUST (2 up, 22 down); PMID 20132185, 24006445, 27092879, 35212626, 32729661, 30915752, 23603558, 36449143 and 15 more
- TP53I3: ExTRI2 (0 up, 2 down); PMID 24006445
- TP63 (tumor protein p63): ExTRI2 (0 up, 2 down); PMID 37745439
- TPM1: ExTRI2; PMID 35857351
- TRAF5: ExTRI2; PMID 37017413
- TRIB2: ExTRI2 (1 up, 2 down); PMID 31376524
- TRIM16: ExTRI2; PMID 35442568
- TRPS1: ExTRI2; PMID 33415005
- TSC2: ExTRI2 (1 up, 5 down); PMID 26735435, 31783925, 34985374
- TUBB3: ExTRI2; PMID 32410622
- TXNIP: ExTRI2 (0 up, 6 down); PMID 26534922, 34119876
- UHRF1: ExTRI2; PMID 35169042
- UNC5A: ExTRI2; PMID 33126652
- UPK3A: ExTRI2; PMID 28049658
- USP14: ExTRI2; PMID 29974865
- USP22: ExTRI2 (0 up, 2 down); PMID 35726125, 33388376, 35907322
- USP7: ExTRI2 (0 up, 2 down); PMID 37829803
- VASH1: ExTRI2 (0 up, 4 down); PMID 29759640, 31757187, 30938218, 20708159
- VCL (vinculin): ExTRI2, NTNU Curated (0 up, 2 down); PMID 22531786
- VDR: ExTRI2, TRRUST (0 up, 2 down); PMID 23424038, 35783863
- VHL (von Hippel-Lindau tumor suppressor): ExTRI2 (0 up, 3 down); PMID 36813772, 37582767
- VWF (von Willebrand factor): ExTRI2; PMID 29233846
- WIF1: ExTRI2 (0 up, 6 down); PMID 25486432, 34314802, 26785732
- WNT1: ExTRI2; PMID 26307668, 18285464
- WNT10A: ExTRI2 (0 up, 2 down); PMID 27439608, 26307668
- WNT10B: ExTRI2 (0 up, 3 down); PMID 27758858, 27439608, 29133280
- WNT2: ExTRI2, NTNU Curated (0 up, 6 down); PMID 20368440, 34853732, 26484565
- WNT4: ExTRI2 (0 up, 2 down); PMID 33479444
- WNT5A: ExTRI2 (1 up, 3 down); PMID 28748258, 37182601
- WNT6: ExTRI2 (0 up, 2 down); PMID 27439608, 26307668
- WT1: ExTRI2; PMID 30541888
- WWC1: ExTRI2 (0 up, 3 down); PMID 30121333
- XIAP: ExTRI2 (1 up, 1 down); PMID 27070757
- XPA: ExTRI2 (0 up, 4 down); PMID 27253463
- XRCC2: ExTRI2; PMID 16331887
- XRCC3 (X-ray repair cross complementing 3): ExTRI2; PMID 16331887
- YAP1: ExTRI2 (0 up, 3 down); PMID 29383141, 33834618, 33650817, 33069730
- ZBTB16: ExTRI2 (1 up, 5 down); PMID 34802056, 27168161, 28223321, 35449211, 29425303
- ZC3H12D: ExTRI2 (0 up, 3 down); PMID 34545456
- ZEB1: ExTRI2 (2 up, 6 down); PMID 26934322, 34989071, 33292221, 30771438, 34257531, 33291558
- ZEB2: ExTRI2 (0 up, 3 down); PMID 27563817, 30353102
- ZIC1: ExTRI2; PMID 30169530
- ZIC4: ExTRI2 (0 up, 2 down); PMID 33097694
- ZNF24: ExTRI2 (1 up, 2 down); PMID 32805486
- ZNF423: ExTRI2; PMID 33370269, 23884886

Targets with no sign in the literature, given a negative sign by the database's default rules (188):
- KAT2B: ExTRI2; PMID 33801071
- MAP4K1: ExTRI2; PMID 22014533
- NXPH4: ExTRI2; PMID 34919637
- CELF1: ExTRI2; PMID 27485439
- U2AF1: ExTRI2; PMID 31895624
- SHANK1: ExTRI2; PMID 28720872
- BCRP1: ExTRI2; PMID 25400745
- PLEKHO1: ExTRI2; PMID 28881724
- IGFBP1: ExTRI2, TRRUST; PMID 21903722
- MAPK9: ExTRI2; PMID 27421653
- TRA2A: ExTRI2; PMID 31895624
- TCF4: ExTRI2; PMID 30563890
- VAV1: ExTRI2; PMID 25751747
- CFTR: ExTRI2; PMID 29415998, 28230279
- C1QL3: ExTRI2; PMID 28249716
- NUAK1: ExTRI2; PMID 37576402
- ATOH1: ExTRI2, NTNU Curated; PMID 22315224
- CASC15: ExTRI2; PMID 32774475
- TLN1: ExTRI2; PMID 30496973
- METTL3: ExTRI2; PMID 34586728
- SYT1 (synaptotagmin 1): ExTRI2; PMID 35018436
- ATF3: ExTRI2; PMID 26304929
- LINC-ROR: ExTRI2; PMID 25231996
- PMEPA1: ExTRI2; PMID 30760814
- SMC3: ExTRI2; PMID 29529600
- ZBP1: ExTRI2; PMID 35803419
- NME1: IntAct; PMID 27728805
- LEF1: ExTRI2; PMID 30563890
- MIR302A: ExTRI2; PMID 24861464
- AMBRA1: ExTRI2; PMID 27706111
- IRF9: ExTRI2; PMID 28152483
- HLA-G (major histocompatibility complex, class I, G): ExTRI2; PMID 31562203
- EMP1: ExTRI2; PMID 19289832
- BECN1: ExTRI2; PMID 31190748
- TFAP2A: ExTRI2; PMID 37330579
- MIR191 (microRNA 191): ExTRI2; PMID 30684462
- MIR101-2: ExTRI2; PMID 26251675
- MNDA: ExTRI2; PMID 35878022
- MIR1246: ExTRI2; PMID 24861464
- MS4A1: ExTRI2; PMID 32482755
- AURKA: ExTRI2; PMID 34776951
- EVX2: IntAct; PMID 25417162
- PLK1: ExTRI2; PMID 36768289
- PRL: ExTRI2, TRRUST; PMID 21903722
- HOXD3: IntAct; PMID 25417162
- CCND2: ExTRI2; PMID 31527584, 30925453
- MIR92B: ExTRI2; PMID 30066891
- CACNA1C: ExTRI2; PMID 29501388
- MIR4448: ExTRI2; PMID 24861464
- HOPX: ExTRI2; PMID 32647304
- RN7SL1: ExTRI2; PMID 26038315
- GAS5: ExTRI2; PMID 30295189
- ADPRHL1: ExTRI2; PMID 31784426
- RELN (reelin): ExTRI2; PMID 26499080
- COL5A1 (collagen type V alpha 1 chain): ExTRI2; PMID 30760814
- CHRM2: ExTRI2; PMID 31008529
- RARG: ExTRI2; PMID 29530751
- CAMKK2: ExTRI2; PMID 29156711
- NKILA (NF-kappaB interacting lncRNA): ExTRI2; PMID 31282094
- HOXD9: IntAct; PMID 25417162
- NOTCH3: ExTRI2; PMID 31770532
- KAT6B: ExTRI2; PMID 32448279
- HOXC12: IntAct; PMID 25417162
- PCDHB5: ExTRI2; PMID 28177890
- TGIF2: ExTRI2; PMID 30872457
- TNS2: ExTRI2; PMID 35098860
- MICB: ExTRI2; PMID 36754452
- DANCR (differentiation antagonizing non-protein coding RNA): ExTRI2; PMID 30568463
- PVT1: ExTRI2; PMID 29286144
- ESRRB: ExTRI2; PMID 29940916
- PARP12: IntAct; PMID 25417162
- LINC00630: ExTRI2; PMID 32119177
- NKX2-5 (NK2 homeobox 5): ExTRI2; PMID 24365598
- BUB1B: ExTRI2; PMID 27226494
- OLIG2: ExTRI2; PMID 24867641
- POMT2: ExTRI2; PMID 30760814
- PDX1: ExTRI2; PMID 37309004
- LMO3 (LIM domain only 3): ExTRI2; PMID 25829251
- TSLP: ExTRI2; PMID 34804929
- CEP55: ExTRI2; PMID 30527357
- HOXD13: IntAct; PMID 25417162
- TP73: ExTRI2; PMID 37162520
- HEY2 (hes related family bHLH transcription factor with YRPW motif 2): ExTRI2; PMID 22312437
- ASCL1: ExTRI2; PMID 33433737
- INHBB: ExTRI2; PMID 28215965
- MYH14: NTNU Curated; PMID 24137001
- HEIH (hepatocellular carcinoma up-regulated EZH2-associated long non-coding RNA): ExTRI2; PMID 31456112
- ESRRA: ExTRI2; PMID 29940916
- CPEB1: ExTRI2, TRRUST, NTNU Curated; PMID 23788032
- WEE1: ExTRI2; PMID 35765903
- CDC20: ExTRI2; PMID 32066746
- PLK3: ExTRI2; PMID 26384350
- TMPOP2 (thymopoietin pseudogene 2): ExTRI2; PMID 25007342
- KDR (kinase insert domain receptor): ExTRI2; PMID 31545422
- LINC01116 (long independently transcribed non-coding RNA 1116): ExTRI2; PMID 31486480
- CFL1: ExTRI2; PMID 25549357, 22914328
- ATP2A2: ExTRI2; PMID 36990422
- KIF2C: ExTRI2; PMID 25381824
- LZTS1: ExTRI2; PMID 33637680
- EGR2: ExTRI2; PMID 28834756, 29156711
- DLK1: ExTRI2; PMID 31513636
- MAF: ExTRI2; PMID 25621826
- TMEM200A: IntAct; PMID 25417162
- CASC16: ExTRI2; PMID 32774475
- BMP1 (bone morphogenetic protein 1): ExTRI2; PMID 36403545
- MIR222: ExTRI2; PMID 35765903
- ZIC2: ExTRI2; PMID 28720872
- FMOD: ExTRI2; PMID 27212030
- BAMBI: ExTRI2; PMID 33391480
- RNF19B: IntAct; PMID 25417162
- MIR122: ExTRI2; PMID 31305292
- RPS6KA2: ExTRI2; PMID 31895624
- RAD21: ExTRI2; PMID 29529600
- GPNMB: ExTRI2; PMID 30760814
- CARM1: ExTRI2; PMID 32944622
- CDK3: ExTRI2; PMID 37198697
- HOXD10: IntAct; PMID 25417162
- PRTN3: ExTRI2; PMID 20714105
- KLF15: ExTRI2; PMID 30089854
- ADAM12: ExTRI2; PMID 35610640
- MICA: ExTRI2; PMID 36754452
- EFNA5: ExTRI2; PMID 33801071
- TMEM235 (transmembrane protein 235): ExTRI2; PMID 35779185
- SUMF1: ExTRI2; PMID 30760814
- RCAN1: ExTRI2; PMID 35067783
- ABCC1: ExTRI2; PMID 25400745
- OCLN: ExTRI2; PMID 34168409
- RGS4 (regulator of G protein signaling 4): ExTRI2; PMID 33801071
- ERRFI1: ExTRI2; PMID 32378752
- APAF1: ExTRI2; PMID 35723795
- SALL4: ExTRI2; PMID 36877334
- DLEU2: ExTRI2; PMID 32114505
- EPHB2: ExTRI2; PMID 19289832
- DOK2: ExTRI2; PMID 33502891
- MMP14: ExTRI2; PMID 28827574, 26047679, 31810492
- SMARCD3: ExTRI2; PMID 9165350, 36849558
- GIT1: ExTRI2; PMID 32945076
- UCP1 (uncoupling protein 1): ExTRI2; PMID 26733201
- YY1: ExTRI2; PMID 37212947, 11390661
- NLK: ExTRI2; PMID 30764859
- KDM2B: ExTRI2; PMID 29386904
- MECOM: ExTRI2; PMID 22233633
- MIR215: ExTRI2; PMID 32092673
- VGLL4: ExTRI2; PMID 30760814
- MYL7: ExTRI2; PMID 22158708
- MCM4: ExTRI2; PMID 37198697
- KLK8: ExTRI2; PMID 33011750
- FOS: ExTRI2; PMID 33821477
- SST: ExTRI2; PMID 28604389
- KIF22: ExTRI2; PMID 25381824
- HOXD1: IntAct; PMID 25417162
- GPR26: IntAct; PMID 25417162
- NEUROG1: ExTRI2, NTNU Curated; PMID 20078939
- KCNQ1OT1: ExTRI2; PMID 30295189
- CDC25C (cell division cycle 25C): ExTRI2; PMID 19079346
- POU3F2: ExTRI2; PMID 33433737
- EED: ExTRI2; PMID 18302803
- HSPA4: ExTRI2; PMID 37021526
- IL5: ExTRI2; PMID 33941868, 36775374
- HOXC13: IntAct; PMID 25417162
- DHRS4: ExTRI2; PMID 22891334
- CCN2 (cellular communication network factor 2): ExTRI2; PMID 31266808
- MPO: ExTRI2; PMID 20714105
- PIK3C2B: ExTRI2; PMID 27932267
- VSX1: ExTRI2; PMID 26427469
- RASA1 (RAS p21 protein activator 1): ExTRI2; PMID 34238211
- BHLHE23: ExTRI2; PMID 26427469
- SLC6A13: ExTRI2; PMID 38015636
- ADGB: ExTRI2; PMID 33160411
- MGMT: ExTRI2; PMID 31895624, 37279651
- HSFY2: ExTRI2; PMID 28588641
- MYT1 (myelin transcription factor 1): ExTRI2; PMID 18285464
- ONECUT1: IntAct; PMID 25417162
- NOTCH2: ExTRI2; PMID 28338656, 24916103, 24845612
- CAMK2D: ExTRI2; PMID 28548932
- ERBB3: ExTRI2; PMID 34156519
- MYH4: ExTRI2; PMID 36602641
- SIN3A: ExTRI2; PMID 29529600
- UNC5B: ExTRI2; PMID 23307742
- NTRK3: ExTRI2; PMID 22233633
- POLR3D: ExTRI2, TRRUST; PMID 18852463
- DDIT3: ExTRI2; PMID 26384350
- MAD2L1: ExTRI2; PMID 32066746
- CKM: ExTRI2; PMID 30279181, 21892963
- ADAR: ExTRI2; PMID 32064158
- BACH1: ExTRI2, NTNU Curated; PMID 24395801
- BMP7: ExTRI2; PMID 35525025, 28782268
- DIO3: ExTRI2; PMID 31513636, 30311912
